Compound: Imazalil nitrate
KEGG compound C11219

Properties:
  Formula: C14H14Cl2N2O. HNO3
  Exact mass: 359.044
  Mol weight: 360.1926

Comment:
  Imazalil

Cross-references:
  CAS: 33586-66-2
  PubChem: 13399
  ChEBI: 5868
  NIKKAJI: J349.635J
